Organisms with evidence: Homo sapiens, Escherichia coli str. K-12 substr. MG1655, Pectobacterium carotovorum, Pseudoalteromonas translucida TAC125, Rattus norvegicus, Sus scrofa, Panicum miliaceum, Methanocaldococcus jannaschii, Saccharomyces cerevisiae, Saccharolobus solfataricus
Source: MetaCyc
The source copy stores no step order; order and directions below are inferred from shared metabolites.

Reaction steps:
1. N4-(β-N-acetyl-D-glucosaminyl)-L-asparagine + H2O => H+ + N-acetyl-β-glucosaminylamine + L-aspartate (EC 3.5.1.26)
   enzyme: L-asparaginase [Homo sapiens], encoded by AGA (P20933), AGA
2. L-asparagine + H2O => L-aspartate + ammonium (EC 3.5.1.38, 3.5.1.1)
   enzyme: L-asparaginase, gene not recorded (protein isoaspartyl peptidase/L-asparaginase alpha chain + isoaspartyl peptidase/L-asparaginase beta chain)
   enzyme: L-asparaginase [Homo sapiens], encoded by ASPG (Q86U10), ASRGL1
   enzyme: L-asparaginase, gene not recorded (protein L-asparaginase subunit); inhibited by D-asparagine (competitive), L-aspartate (competitive)
   enzyme: L-asparaginase, gene not recorded (protein L-asparaginase subunit); activated by hydrogen cyanide, L-histidine, L-cysteine, glutathione, phosphate, EDTA, iodide; inhibited by Zn2+, Cu2+, D-asparagine, iodoacetamide, Ni2+, Hg2+, p-chloromercuribenzoate, Fe2+
   enzyme: L-asparaginase [Escherichia coli], encoded by ansA (b1767); activated by L-asparagine (allosteric); inhibited by 5-diazo-4-oxo-norvaline (competitive); located in cytosol
   enzyme: asparaginase, gene not recorded; cofactors: K+; activated by Na+, Rb+; inhibited by bromide, ammonia, L-aspartate, Hg2+
   enzyme: asparaginase, gene not recorded (protein α cleavage product of IaaA + β cleavage product of IaaA)
   enzyme: L-asparaginase [Pectobacterium carotovorum], encoded by ansB1 (Q6Q4F4)
   enzyme: asparaginase [Escherichia coli], encoded by ansB (b2957); inhibited by L-aspartate (competitive); located in periplasm (sensu Gram-negative Bacteria)
   enzyme: L-asparaginase [Escherichia coli], encoded by iaaA
3. L-aspartate + 2-oxoglutarate <=> oxaloacetate + L-glutamate (EC 2.6.1.1)
   enzyme: aspartate aminotransferase [Pseudoalteromonas haloplanktis], encoded by aspC (Q3IED5)
   enzyme: aspartate transaminase [Rattus norvegicus], encoded by Got1 (P13221)
   enzyme: aspartate aminotransferase [Sus scrofa], encoded by GOT1 (P00503); cofactors: pyridoxal 5'-phosphate; inhibited by glutarate, maleate, succinate, adipate; located in cytosol
   enzyme: aspartate transaminase [Panicum miliaceum], encoded by AAT3 (Q43305); located in mitochondrion
   enzyme: aspartate aminotransferase [Methanocaldococcus jannaschii], encoded by serC (MJ0959)
   enzyme: aspartate aminotransferase [Saccharomyces cerevisiae], encoded by AAT2 (YLR027C); cofactors: pyridoxal 5'-phosphate
   enzyme: aspartate aminotransferase [Homo sapiens], encoded by GOT1 (P17174); located in cytosol
   enzyme: aspartate aminotransferase [Sulfolobus solfataricus], encoded by aspB-2 (SSO0897); cofactors: pyridoxal 5'-phosphate; inhibited by sodium tetrahydridoborate
   enzyme: aspartate transaminase [Escherichia coli], encoded by aspC (b0928); cofactors: pyridoxal 5'-phosphate; inhibited by (S)-4-amino-4,5-dihydro-2-thiophenecarboxylate, maleate (competitive), 2-methylaspartate (allosteric); located in cytosol
   enzyme: aspartate aminotransferase, gene not recorded
   follows step 1

Genes (14): AGA, ASPG, ansA, ansB1, ansB, ASRGL1, iaaA, aspC, Got1, GOT1, AAT3, serC, AAT2, aspB-2

The pathway described above is: L-asparagine degradation III (mammalian)

Identifier: ASPARAGINE-DEG1-PWY-1
Pathway class: L-asparagine Degradation
Sub-pathways: L-aspartate degradation I; L-asparagine degradation I
Expected taxonomic range: Mammalia
